Caption: CB1R-modulated major signaling pathways. Typically, the CB1R is coupled to Gi/o and inhibits the activity of adenylyl cyclase (AC), formation of cyclic adenosine monophosphate (cAMP), and the activity of protein kinase A (PKA). Under certain circumstances, the CB1R can switch its coupling of G protein from Gi/o to Gs or Gq. The CB1R is able to suppress calcium influx via voltage-gated calcium channel (VGCC). Several mitogen-activated protein kinases (MAPKs), including ERK1/2, p38, and JNK, are activated by the CB1R. The phosphoinositide 3-kinase (PI3K)/protein kinase B (Akt) pathway is activated by CB1R as well. Depending on the ligand and subcellular environment, the outcome of CB1R-mediated signaling could be promotion of cell survival or cell death. Arrows indicate stimulation; blunted arrows indicate inhibition.
Paper: Cannabinoid Receptors and the Endocannabinoid System: Signaling and Function in the Central Nervous System. Shenglong Zou, et al. Int J Mol Sci. 2018 Mar;19(3):833. PMC5877694, F4
Pathway figure: CB1R-modulated major signaling pathways
